Functional roles, each with the reactions it catalyses.

Arogenate dehydratase (EC 4.2.1.91)
  H+ + Pretyrosine => H2O + CO2 + L-Phenylalanine (rxn00490)
Aromatic amino acid aminotransferase gamma (EC 2.6.1.57)
  2-Oxoglutarate + L-Phenylalanine <=> L-Glutamate + Phenylpyruvate (rxn00493)
  2-Oxoglutarate + L-Tyrosine <=> L-Glutamate + p-hydroxyphenylpyruvate (rxn00527)
  Oxaloacetate + Pretyrosine <=> L-Aspartate + Prephenate (rxn01270)
Biosynthetic Aromatic amino acid aminotransferase alpha (EC 2.6.1.57)
  2-Oxoglutarate + L-Phenylalanine <=> L-Glutamate + Phenylpyruvate (rxn00493)
  2-Oxoglutarate + L-Tyrosine <=> L-Glutamate + p-hydroxyphenylpyruvate (rxn00527)
  Oxaloacetate + Pretyrosine <=> L-Aspartate + Prephenate (rxn01270)
Biosynthetic Aromatic amino acid aminotransferase beta (EC 2.6.1.57)
  2-Oxoglutarate + L-Phenylalanine <=> L-Glutamate + Phenylpyruvate (rxn00493)
  2-Oxoglutarate + L-Tyrosine <=> L-Glutamate + p-hydroxyphenylpyruvate (rxn00527)
  Oxaloacetate + Pretyrosine <=> L-Aspartate + Prephenate (rxn01270)
  2-Oxoglutarate + L-histidinol-phosphate <=> L-Glutamate + imidazole acetol-phosphate (rxn02320)
Periplasmic aromatic amino acid aminotransferase beta precursor (EC 2.6.1.57)
  2-Oxoglutarate + L-Phenylalanine <=> L-Glutamate + Phenylpyruvate (rxn00493)
  Oxaloacetate + Pretyrosine <=> L-Aspartate + Prephenate (rxn01270)
Arogenate dehydrogenase (EC 1.3.1.43)
  NAD + Pretyrosine => NADH + CO2 + L-Tyrosine (rxn00525)
  NADP + Pretyrosine => NADPH + CO2 + L-Tyrosine (rxn00526)
Chorismate mutase II (EC 5.4.99.5)
  Chorismate => Prephenate (rxn01256)
Chorismate mutase III (EC 5.4.99.5)
  Chorismate => Prephenate (rxn01256)
Periplasmic chorismate mutase I precursor (EC 5.4.99.5)
  Chorismate => Prephenate (rxn01256)
Cyclohexadienyl dehydratase (EC 4.2.1.51)(EC 4.2.1.91)
  H+ + Prephenate => H2O + CO2 + Phenylpyruvate (rxn01000)
Prephenate dehydratase (EC 4.2.1.51)
  H+ + Prephenate => H2O + CO2 + Phenylpyruvate (rxn01000)
Cyclohexadienyl dehydrogenase (EC 1.3.1.12)(EC 1.3.1.43)
  NAD + Prephenate => NADH + CO2 + p-hydroxyphenylpyruvate (rxn01268)
  NADP + Prephenate => NADPH + CO2 + p-hydroxyphenylpyruvate (rxn01269)
Prephenate and/or arogenate dehydrogenase (unknown specificity) (EC 1.3.1.12)(EC 1.3.1.43)
  NAD + Prephenate => NADH + CO2 + p-hydroxyphenylpyruvate (rxn01268)
  NADP + Prephenate => NADPH + CO2 + p-hydroxyphenylpyruvate (rxn01269)
Prephenate dehydrogenase (EC 1.3.1.12)
  NAD + Prephenate => NADH + CO2 + p-hydroxyphenylpyruvate (rxn01268)
  NADP + Prephenate => NADPH + CO2 + p-hydroxyphenylpyruvate (rxn01269)

The SEED subsystem above is Phenylalanine and Tyrosine Branches from Chorismate (Phoenix copy).
Class: Experimental Subsystems